Possible Homo sapiens genes, matched automatically to the figure's text: NFKB1, FOS, FOSB, JUN, JUNB, JUND, IFNK, IFNW1, IFNA1, IFNA2, IFNA4, IFNA5, IFNA6, IFNA7, IFNA8, IFNA10, IFNA13, IFNA14, IFNA16, IFNA17, IFNA21, IFNB1, PRRT2, PRKCA, PRKCB, PRKCD, PRKCE, PRKCG, PRKCH, PRKCI, PRKCQ, PRKCZ, PRKD3

Caption: Interconnected mechanisms in the tuberculosis‐diabetes mellitus, glycated haemoglobin pathology. Pathophysiological effects of diabetes mellitus and persistent high blood glucose (HBG) to tuberculosis pathology. Persistent HBG can (1) increased the release of AGE and RAGE, which leads to the activation of the polyol pathway; (2) reduced intake of NADPH amidst increased release of reactive oxygen species; (3) increased sorbitol activity, activation of NF‐kB, reduced NO signalling (4) leading to increased protein glycation and oxidation; The consequences of these events are impairment of the biological metabolome leading to compromised immunity, making such individuals vulnerable to opportunistic infections such as tuberculosis
Paper: Persistent Hyperglycaemia and Transient Dysglycaemia in Tuberculosis: Evaluating the Bidirectional Interaction With Type‐2 Diabetes Mellitus and Clinical Outcomes. Augustine Asare Boadu, et al. Trop Med Int Health. 2026 Feb 24;31(4). PMC13050612, F1
Pathway figure: Interconnected mechanisms in the tuberculosis‐diabetes mellitus, glycated haemoglobin pathology
